Dsc1
Organism: Mus musculus
Protein name: Desmocollin-1

Receptors in cell-cell communication lists:
1. Dsg2 (Desmoglein-2): listed by CellChatDB v2, ConnectomeDB2025, NicheNet v1; DESMOSOME signalling; cell-cell contact; inferred from the human pair; predicted; PMID 27298358
2. Dsg3 (Desmoglein-3): listed by CellChatDB v2, ConnectomeDB2025, LIANA mouse consensus; DESMOSOME signalling; cell-cell contact; inferred from the human pair; PMID 27298358
3. Dsg4 (Desmoglein-4): listed by CellChatDB v2, ConnectomeDB2025, LIANA mouse consensus; DESMOSOME signalling; cell-cell contact; inferred from the human pair; PMID 27298358
4. Dsg1a (Desmoglein-1-alpha): listed by ConnectomeDB2025, NicheNet v1; inferred from the human pair; predicted; PMID 27298358
5. Dsc3 (Desmocollin-3): listed by NicheNet v1; predicted
6. Dsg1c (Desmoglein-1-gamma): listed by CellChatDB v2; DESMOSOME signalling; cell-cell contact; PMID 27298358
7. Ntrk1 (High affinity nerve growth factor receptor): listed by NicheNet v1; predicted